Pathway figure: Sublethal bifenthrin exposure on the mating and laying of female C
Paper: Bifenthrin at Sublethal
Concentrations Suppresses
Mating and Laying of Female Conogethes punctiferalis by Regulating Sex Pheromone Biosynthesis and JH Signals. Eric An, et al. J Agric Food Chem. 2024 Oct 16;72(41). PMC11487570, F7
Possible Homo sapiens genes, matched automatically to the figure's text: FAS

Caption: Model of sublethal bifenthrin exposure on the mating and laying of female C. punctiferalis. Exposure to sublethal bifenthrin led to decreased sex pheromone production and mating efficiency by influencing the enzyme activities and metabolism product involving sex pheromone biosynthesis. Furthermore, sublethal bifenthrin exposure suppresses the JH signaling pathway by reducing the expression level of the Met and Kr-h1, resulting to developmental delays in ovarian maturation, reduced ovary size, and a significant decrease in egg production and hatchability
